Organism: Salmonella arizonae (strain ATCC BAA-731 / CDC346-86 / RSK2980)

Sub-pathway: D-fructose 6-phosphate from N-acetylneuraminate
Step 1 of 5: N-acetylneuraminate lyase, gene nanA (SARI_04285), UniProt A9MNY6, EC 4.1.3.3
  aceneuramate = aldehydo-N-acetyl-D-mannosamine + pyruvate [RHEA:23296]
  Location: Cytoplasm
  Evidence for the pathway: by sequence model
Step 2 of 5: N-acetylmannosamine kinase, gene nanK (SARI_04288), UniProt A9MNY9, EC 2.7.1.60
  an N-acyl-D-mannosamine + ATP = an N-acyl-D-mannosamine 6-phosphate + ADP + H(+) [RHEA:23832]
  Evidence for the pathway: by sequence model
Step 3 of 5: N-acetylmannosamine-6-phosphate 2-epimerase, gene nanE (SARI_04287), UniProt A9MNY8, EC 5.1.3.9
  an N-acyl-D-mannosamine 6-phosphate => an N-acyl-D-glucosamine 6-phosphate [RHEA:23932]
  aldehydo-N-acetyl-D-mannosamine 6-phosphate => N-acetyl-D-glucosamine 6-phosphate [RHEA:25257]
  Evidence for the pathway: by sequence model
Step 5 of 5: Glucosamine-6-phosphate deaminase, gene nagB (SARI_02257), UniProt A9MKA9, EC 3.5.99.6
  alpha-D-glucosamine 6-phosphate + H2O = beta-D-fructose 6-phosphate + NH4(+) [RHEA:12172]
  Regulation: Allosterically activated by N-acetylglucosamine 6-phosphate (GlcNAc6P).
  Evidence for the pathway: by sequence model

Pathway: N-acetylneuraminate degradation (amino-sugar metabolism) in Salmonella arizonae (strain ATCC BAA-731 / CDC346-86 / RSK2980).
